Curated chemical-gene interactions, Comparative Toxicogenomics Database
Organism: Danio rerio

Effects on cell and tissue processes:
- the compound results in decreased endocytosis, in Embryo, Nonmammalian, Intestines (PMID 36716863)
- the compound results in increased hydrogen peroxide biosynthetic process, in Embryo, Nonmammalian (PMID 36716863)

Compound: phenethylamine (MeSH C029261)
